Sodium Benzoate
Sus scrofa, Comparative Toxicogenomics Database, MeSH D020160

Sodium Benzoate results in decreased activity of protein:
- DAO (PMID 20952482)

Effects on cell and tissue processes:
- Sodium Benzoate inhibits the reaction [Tacrolimus results in increased cell death], in LLC-PK1 Cells (PMID 14675044)
